RANBP1-RAN-KPNB1 complex

Organism: Homo sapiens

Subunits
Importin subunit beta-1 (KPNB1, UniProt Q14974). Functions in nuclear protein import, either in association with an adapter protein, like an importin-alpha subunit, which binds to nuclear localization signals (NLS) in cargo substrates, or by acting as autonomous nuclear transport receptor. Acting autonomously, serves itself as NLS receptor. Docking of the importin/substrate complex to the nuclear pore complex (NPC) is mediated by KPNB1 through binding to nucleoporin FxFG repeats and the complex is subsequently translocated through the pore by an energy requiring, Ran-dependent mechanism. At the nucleoplasmic side of the NPC, Ran binds to importin-beta and the three components separate and importin-alpha and -beta are re- exported from the nucleus to the cytoplasm where GTP hydrolysis releases Ran from importin. The directionality of nuclear import is thought to be conferred by an asymmetric distribution of the GTP- and GDP-bound forms of Ran between the cytoplasm and nucleus. Mediates autonomously the nuclear import of ribosomal proteins RPL23A, RPS7 and RPL5. Binds to a beta-like import receptor binding (BIB) domain of RPL23A. In association with IPO7 mediates the nuclear import of H1 histone. In vitro, mediates nuclear import of H2A, H2B, H3 and H4 histones. In case of HIV-1 infection, binds and mediates the nuclear import of HIV-1 Rev. Imports PRKCI into the nucleus
GTP-binding nuclear protein Ran (RAN, UniProt P62826). Enhances AR-mediated transactivation. Transactivation decreases as the poly-Gln length within AR increases
Ran-specific GTPase-activating protein (RANBP1, UniProt P43487). Inhibits GTP exchange on Ran. Forms a Ran-GTP-RANBP1 trimeric complex. Increase GTP hydrolysis induced by the Ran GTPase activating protein RANGAP1. May act in an intracellular signaling pathway which may control the progression through the cell cycle by regulating the transport of protein and nucleic acids across the nuclear membrane